MAPKAPK5: pathway-derived functional interactions
Reactome functional interaction network. Organism: Homo sapiens.

- MAPKAPK5 acts on [activation, catalysis] HSPB1.
- MAPKAPK5 acts on [catalysis] CDC42EP2, CDC42EP3, CDC42EP5, FOXO1, FOXO3, TP53.
- MAPKAPK5 is acted on by [activation, same complex] MAPK11, MAPK14.
- MAPKAPK5 is acted on by [catalysis] MAP2K3, MAP2K6, PRKACA, PRKACB, PRKACG.
- MAPKAPK5 is functionally linked, without direction, to [same complex, shared input] DNAJB1, KALRN, MAPK4, MAPK6, SEPTIN7.
- MAPKAPK5 is functionally linked, without direction, to [same reaction] MAPK3.